Pathway figure: Structural Predictive Model of Presenilin-2 Protein and Analysis of Structural Effects of Familial Alzheimer's Disease Mutations
Paper: Structural Predictive Model of Presenilin-2 Protein and Analysis of Structural Effects of Familial Alzheimer's Disease Mutations. Alejandro Soto-Ospina, et al. Biochem Res Int. 2021;2021:9542038. PMC8648483, F8

Caption: Characterization of metabolic pathways with the Reactome tool. (a) Metabolic pathways stored for Homo sapiens. (b) Transduction pathway turned on by PKC phosphorylation. (c) Transduction pathway by CAMKII phosphorylation.
